Brown adipocyte glucose metabolism: a heated subject
Brown adipocyte glucose metabolism: a heated subject. Mohammed K Hankir, et al. EMBO Rep. 2018 Sep;19(9):e46404. PMC6123662, Figure 2

Upon beta‐3 adrenergic receptor activation following noradrenaline release by sympathetic nerve endings in response to cold, glucose is taken up by brown adipocytes via glucose transporters 1 and 4 (GLUT1/4). Glucose then undergoes glycolysis to generate dihydroxyacetone phosphate (DHAP), pyruvate, and lactate in the cytosol. Simultaneously, glucose‐6‐phosphate (glucose‐6‐P) feeds into the pentose phosphate pathway to generate ribulose‐5‐P and NADPH which is used for lipogenesis and also into glycogen synthesis and breakdown pathways. Pyruvate and/or lactate are next transported into the mitochondria via monocarboxylate transporter 1 (MCT1) and for pyruvate, the pyruvate carrier 1 (PC1), while DHAP is converted into glycerol‐3‐P by glycerol‐3‐phosphate dehydrogenase 1 (GPD1). Once inside the mitochondria, pyruvate is converted into acetyl‐CoA by pyruvate dehydrogenase (PDH). If lactate is indeed transported into mitochondria, it would be converted by LDH back into pyruvate. Acetyl‐CoA then undergoes partial breakdown in the TCA cycle into citrate by citrate synthase (CS) which is then exported by the citrate carrier (CC) into the cytosol. Citrate then feeds into a lipogenic pathway after being converted back into acetyl‐CoA by ATP citrate lyase (ACL). Acetyl‐CoA carboxylase (ACC), fatty acid synthase (FASN), glycerol‐3‐phosphat‐O‐acyltransferase 3 (GPAT3), AGPAT2, lipin 1, and diacylglycerol O‐acyltransferase 2 (DGAT2) then contribute to the generation of triglycerides (TG) from fatty acids and glycerol‐3‐P. These then rapidly undergo lipolysis in cytosolic lipid droplets through the action of adipose triglyceride lipase (ATGL), hormone‐sensitive lipase (HSL), and monoacylglycerol lipase (MGL). The liberated fatty acids either activate UCP1 to generate heat or are next converted into acyl‐CoA by long chain acyl‐CoA synthase 1 (ACSL1) and then transported into the mitochondria via the sequential action of carnitine palmitoyltransferase 1 (CPT1), translocase, and CPT2. Once inside the mitochondria, acyl‐CoA undergoes β‐oxidation by acyl‐CoA deyhyrogeneses (ACD) to generate the necessary proton gradient across the inner mitochondrial membrane. The liberated glycerol from lipolysis is phosphorylated by glycerol kinase (GK) into glycerol‐3‐P to facilitate fatty acid re‐esterification. Similarly, pyruvate carboxylase (PC) generates oxaloacetate (OA) from pyruvate, which is then converted into malate (MA) by malate dehydrogenase 2 (MD2). MA is exported outside of the mitochondria into the cytosol by the alpha‐ketoglutarate malate uniporter (AKMU) where it is reconverted back into OA by MD1. Finally, phosphoenolpyruvate carboxykinase 1 (PCK1) generates phosphoenolpyruvate which feeds G3P synthesis required for fatty acid re‐esterification. Fatty acids and glycerol released from lipolysis may enter an extracellular loop via fatty acid transport protein1 (FATP) and aquaporin 3/7/9 (AQP 3/7/9) as part of the fatty acid recycling pathway. Abbreviations: HK2, hexokinase 2; PGM, phosphoglucomutase; G1P, glucose‐1‐phosphate; G6PDx, glucose‐6‐phosphate dehydrogenase X‐type; GL, gluconolactolase GYP, glycogen phosphorylase; PGD, 6‐phosphogluconate dehydrogenase; UDP, uracil‐diphosphate; UDPGP, UDP glucose pyrophosphorylase; PK, pyruvate kinase; and TPI, triosephosphate isomerase. Some reactions have been omitted for clarity.

Candidate Homo sapiens genes, from OCR of the figure and alias matching: ADRB3, HK2, PGD, FASN, GPD1, GYS1, GYS2, GPAT3, AGPAT2, DGAT2, PCK1, AQP9, PKM, TG, AQP7, AQP3, MPC1, ACSL1, CS, PC, UCP1, ACD
